GINsim logical model, repository sybila/biodivine-boolean-models: MAPK_red1_19june2013 (part 1 of 5)

Model Generated by GINsim on 21 June 2013 12:42:26 CEST, by removing the following nodes: MEK1_2, PLCG, AP1, GAB1, TGFBR, ATF2, GRB2, MDM2, SOS, ATM, p21, PDK1, p38, TAOK, PPP2CA, BCL2, RSK, JNK, ELK1, SPRY, FOXO3, MTK1, RAS, MYC, RAF, p70, CREB, MAX, JUN, SMAD, MAP3K1_3, DUSP1, PKC, GADD45, FOS, TAK1

Logical model representing MAPK cascades activation following EGFR, FGFR3, TGFBR and DNA damage stimuli.
Proliferation, Apoptosis and Growth arrest outputs (in blue) provide a readout of the contributions of the three main MAPK pathways (ERK, p38, JNK) to cell fate decision.
Input signals are emphasised in pink, whereas the reference MAPK are emphasised in lila.


Species
- Growth_Arrest: levels 0-1
- AKT: levels 0-1
- Proliferation: levels 0-1
- p14: levels 0-1
- Apoptosis: levels 0-1
- EGFR: levels 0-1
- p53: levels 0-1
- FGFR3: levels 0-1
- MSK: levels 0-1
- FRS2: levels 0-1
- ERK: levels 0-1
- DNA_damage: levels 0-1; fixed
- PTEN: levels 0-1
- TGFBR_stimulus: levels 0-1; fixed
- FGFR3_stimulus: levels 0-1; fixed
- PI3K: levels 0-1
- EGFR_stimulus: levels 0-1; fixed

Logical rules
- Growth_Arrest: level 1 if active inputs are exactly {p53}; otherwise 0
   inputs: AKT (regulates), p53 (regulates)
- AKT: level 1 if active inputs are exactly {PI3K}; otherwise 0
   inputs: PTEN (regulates), PI3K (regulates)
- Proliferation: level 1 if active inputs are exactly {AKT, MSK, ERK, PI3K}; level 1 if active inputs are exactly {AKT, MSK, p53, ERK, PI3K}; level 1 if active inputs are exactly {EGFR, AKT, MSK, ERK, PI3K}; level 1 if active inputs are exactly {EGFR, AKT, MSK, p53, ERK, PI3K}; level 1 if active inputs are exactly {FGFR3, AKT, MSK, ERK, PI3K}; level 1 if active inputs are exactly {FGFR3, AKT, MSK, p53, ERK, PI3K}; level 1 if active inputs are exactly {FGFR3, EGFR, AKT, MSK, ERK, PI3K}; level 1 if active inputs are exactly {FGFR3, EGFR, AKT, MSK, p53, ERK, PI3K}; level 1 if active inputs are exactly {AKT, MSK, DNA_damage, ERK, PI3K}; level 1 if active inputs are exactly {FGFR3, MSK, DNA_damage, ERK, PI3K}; level 1 if active inputs are exactly {FGFR3, AKT, MSK, DNA_damage, ERK, PI3K}; level 1 if active inputs are exactly {EGFR, MSK, DNA_damage, ERK, PI3K}; level 1 if active inputs are exactly {EGFR, AKT, MSK, DNA_damage, ERK, PI3K}; level 1 if active inputs are exactly {FGFR3, EGFR, MSK, DNA_damage, ERK, PI3K}; level 1 if active inputs are exactly {FGFR3, EGFR, AKT, MSK, DNA_damage, ERK, PI3K}; level 1 if active inputs are exactly {AKT, MSK, DNA_damage, p53, ERK, PI3K}; level 1 if active inputs are exactly {EGFR, AKT, MSK, DNA_damage, p53, ERK, PI3K}; level 1 if active inputs are exactly {FGFR3, AKT, MSK, DNA_damage, p53, ERK, PI3K}; level 1 if active inputs are exactly {FGFR3, EGFR, AKT, MSK, DNA_damage, p53, ERK, PI3K}; level 1 if active inputs are exactly {MSK, ERK, TGFBR_stimulus, PI3K}; level 1 if active inputs are exactly {MSK, DNA_damage, ERK, TGFBR_stimulus, PI3K}; level 1 if active inputs are exactly {AKT, MSK, ERK, TGFBR_stimulus, PI3K}; level 1 if active inputs are exactly {AKT, MSK, DNA_damage, ERK, TGFBR_stimulus, PI3K}; level 1 if active inputs are exactly {EGFR, MSK, ERK, TGFBR_stimulus, PI3K}; level 1 if active inputs are exactly {EGFR, MSK, DNA_damage, ERK, TGFBR_stimulus, PI3K}; level 1 if active inputs are exactly {EGFR, AKT, MSK, ERK, TGFBR_stimulus, PI3K}; level 1 if active inputs are exactly {EGFR, AKT, MSK, DNA_damage, ERK, TGFBR_stimulus, PI3K}; level 1 if active inputs are exactly {FGFR3, MSK, ERK, TGFBR_stimulus, PI3K}; level 1 if active inputs are exactly {FGFR3, MSK, DNA_damage, ERK, TGFBR_stimulus, PI3K}; level 1 if active inputs are exactly {FGFR3, AKT, MSK, ERK, TGFBR_stimulus, PI3K}; level 1 if active inputs are exactly {FGFR3, AKT, MSK, DNA_damage, ERK, TGFBR_stimulus, PI3K}; level 1 if active inputs are exactly {FGFR3, EGFR, MSK, ERK, TGFBR_stimulus, PI3K}; level 1 if active inputs are exactly {FGFR3, EGFR, MSK, DNA_damage, ERK, TGFBR_stimulus, PI3K}; level 1 if active inputs are exactly {FGFR3, EGFR, AKT, MSK, ERK, TGFBR_stimulus, PI3K}; level 1 if active inputs are exactly {FGFR3, EGFR, AKT, MSK, DNA_damage, ERK, TGFBR_stimulus, PI3K}; level 1 if active inputs are exactly {AKT, MSK, p53, ERK, TGFBR_stimulus, PI3K}; level 1 if active inputs are exactly {AKT, MSK, DNA_damage, p53, ERK, TGFBR_stimulus, PI3K}; level 1 if active inputs are exactly {EGFR, AKT, MSK, p53, ERK, TGFBR_stimulus, PI3K}; level 1 if active inputs are exactly {EGFR, AKT, MSK, DNA_damage, p53, ERK, TGFBR_stimulus, PI3K}; level 1 if active inputs are exactly {FGFR3, AKT, MSK, p53, ERK, TGFBR_stimulus, PI3K}; level 1 if active inputs are exactly {FGFR3, AKT, MSK, DNA_damage, p53, ERK, TGFBR_stimulus, PI3K}; level 1 if active inputs are exactly {FGFR3, EGFR, AKT, MSK, p53, ERK, TGFBR_stimulus, PI3K}; level 1 if active inputs are exactly {FGFR3, EGFR, AKT, MSK, DNA_damage, p53, ERK, TGFBR_stimulus, PI3K}; otherwise 0
   inputs: AKT (regulates), EGFR (regulates), p53 (regulates), FGFR3 (regulates), MSK (regulates), ERK (regulates), DNA_damage (regulates), TGFBR_stimulus (regulates), PI3K (regulates)
- p14: level 1 if active inputs are exactly {AKT, MSK}; level 1 if active inputs are exactly {EGFR, AKT, MSK}; level 1 if active inputs are exactly {FRS2, AKT, MSK}; level 1 if active inputs are exactly {FRS2, EGFR, AKT, MSK}; level 1 if active inputs are exactly {FGFR3, AKT, MSK}; level 1 if active inputs are exactly {FGFR3, EGFR, AKT, MSK}; level 1 if active inputs are exactly {FGFR3, FRS2, AKT, MSK}; level 1 if active inputs are exactly {FGFR3, FRS2, EGFR, AKT, MSK}; level 1 if active inputs are exactly {AKT, MSK, p53}; level 1 if active inputs are exactly {FRS2, MSK, p53}; level 1 if active inputs are exactly {FRS2, AKT, MSK, p53}; level 1 if active inputs are exactly {FGFR3, MSK, p53}; level 1 if active inputs are exactly {FGFR3, AKT, MSK, p53}; level 1 if active inputs are exactly {FGFR3, FRS2, MSK, p53}; level 1 if active inputs are exactly {FGFR3, FRS2, AKT, MSK, p53}; level 1 if active inputs are exactly {EGFR, MSK, p53}; level 1 if active inputs are exactly {EGFR, AKT, MSK, p53}; level 1 if active inputs are exactly {FRS2, EGFR, MSK, p53}; level 1 if active inputs are exactly {FRS2, EGFR, AKT, MSK, p53}; level 1 if active inputs are exactly {FGFR3, EGFR, MSK, p53}; level 1 if active inputs are exactly {FGFR3, EGFR, AKT, MSK, p53}; level 1 if active inputs are exactly {FGFR3, FRS2, EGFR, MSK, p53}; level 1 if active inputs are exactly {FGFR3, FRS2, EGFR, AKT, MSK, p53}; level 1 if active inputs are exactly {AKT, MSK, ERK}; level 1 if active inputs are exactly {EGFR, AKT, MSK, ERK}; level 1 if active inputs are exactly {FRS2, AKT, MSK, ERK}; level 1 if active inputs are exactly {FRS2, EGFR, AKT, MSK, ERK}; level 1 if active inputs are exactly {FGFR3, AKT, MSK, ERK}; level 1 if active inputs are exactly {FGFR3, EGFR, AKT, MSK, ERK}; level 1 if active inputs are exactly {FGFR3, FRS2, AKT, MSK, ERK}; level 1 if active inputs are exactly {FGFR3, FRS2, EGFR, AKT, MSK, ERK}; level 1 if active inputs are exactly {AKT, MSK, p53, ERK}; level 1 if active inputs are exactly {FRS2, AKT, MSK, p53, ERK}; level 1 if active inputs are exactly {FGFR3, MSK, p53, ERK}; level 1 if active inputs are exactly {FGFR3, AKT, MSK, p53, ERK}; level 1 if active inputs are exactly {FGFR3, FRS2, MSK, p53, ERK}; level 1 if active inputs are exactly {FGFR3, FRS2, AKT, MSK, p53, ERK}; level 1 if active inputs are exactly {EGFR, MSK, p53, ERK}; level 1 if active inputs are exactly {EGFR, AKT, MSK, p53, ERK}; level 1 if active inputs are exactly {FRS2, EGFR, MSK, p53, ERK}; level 1 if active inputs are exactly {FRS2, EGFR, AKT, MSK, p53, ERK}; level 1 if active inputs are exactly {FGFR3, EGFR, MSK, p53, ERK}; level 1 if active inputs are exactly {FGFR3, EGFR, AKT, MSK, p53, ERK}; level 1 if active inputs are exactly {FGFR3, FRS2, EGFR, MSK, p53, ERK}; level 1 if active inputs are exactly {FGFR3, FRS2, EGFR, AKT, MSK, p53, ERK}; level 1 if active inputs are exactly {AKT, MSK, DNA_damage}; level 1 if active inputs are exactly {FRS2, MSK, DNA_damage}; level 1 if active inputs are exactly {FRS2, AKT, MSK, DNA_damage}; level 1 if active inputs are exactly {FGFR3, MSK, DNA_damage}; level 1 if active inputs are exactly {FGFR3, AKT, MSK, DNA_damage}; level 1 if active inputs are exactly {FGFR3, FRS2, MSK, DNA_damage}; level 1 if active inputs are exactly {FGFR3, FRS2, AKT, MSK, DNA_damage}; level 1 if active inputs are exactly {EGFR, MSK, DNA_damage}; level 1 if active inputs are exactly {EGFR, AKT, MSK, DNA_damage}; level 1 if active inputs are exactly {FRS2, EGFR, MSK, DNA_damage}; level 1 if active inputs are exactly {FRS2, EGFR, AKT, MSK, DNA_damage}; level 1 if active inputs are exactly {FGFR3, EGFR, MSK, DNA_damage}; level 1 if active inputs are exactly {FGFR3, EGFR, AKT, MSK, DNA_damage}; level 1 if active inputs are exactly {FGFR3, FRS2, EGFR, MSK, DNA_damage}; level 1 if active inputs are exactly {FGFR3, FRS2, EGFR, AKT, MSK, DNA_damage}; level 1 if active inputs are exactly {MSK, DNA_damage, p53}; level 1 if active inputs are exactly {AKT, MSK, DNA_damage, p53}; level 1 if active inputs are exactly {EGFR, MSK, DNA_damage, p53}; level 1 if active inputs are exactly {EGFR, AKT, MSK, DNA_damage, p53}; level 1 if active inputs are exactly {FRS2, MSK, DNA_damage, p53}; level 1 if active inputs are exactly {FRS2, AKT, MSK, DNA_damage, p53}; level 1 if active inputs are exactly {FRS2, EGFR, MSK, DNA_damage, p53}; level 1 if active inputs are exactly {FRS2, EGFR, AKT, MSK, DNA_damage, p53}; level 1 if active inputs are exactly {FGFR3, MSK, DNA_damage, p53}; level 1 if active inputs are exactly {FGFR3, AKT, MSK, DNA_damage, p53}; level 1 if active inputs are exactly {FGFR3, EGFR, MSK, DNA_damage, p53}; level 1 if active inputs are exactly {FGFR3, EGFR, AKT, MSK, DNA_damage, p53}; level 1 if active inputs are exactly {FGFR3, FRS2, MSK, DNA_damage, p53}; level 1 if active inputs are exactly {FGFR3, FRS2, AKT, MSK, DNA_damage, p53}; level 1 if active inputs are exactly {FGFR3, FRS2, EGFR, MSK, DNA_damage, p53}; level 1 if active inputs are exactly {FGFR3, FRS2, EGFR, AKT, MSK, DNA_damage, p53}; level 1 if active inputs are exactly {AKT, MSK, DNA_damage, ERK}; level 1 if active inputs are exactly {FRS2, AKT, MSK, DNA_damage, ERK}; level 1 if active inputs are exactly {FGFR3, MSK, DNA_damage, ERK}; level 1 if active inputs are exactly {FGFR3, AKT, MSK, DNA_damage, ERK}; level 1 if active inputs are exactly {FGFR3, FRS2, MSK, DNA_damage, ERK}; level 1 if active inputs are exactly {FGFR3, FRS2, AKT, MSK, DNA_damage, ERK}; level 1 if active inputs are exactly {EGFR, MSK, DNA_damage, ERK}; level 1 if active inputs are exactly {EGFR, AKT, MSK, DNA_damage, ERK}; level 1 if active inputs are exactly {FRS2, EGFR, MSK, DNA_damage, ERK}; level 1 if active inputs are exactly {FRS2, EGFR, AKT, MSK, DNA_damage, ERK}; level 1 if active inputs are exactly {FGFR3, EGFR, MSK, DNA_damage, ERK}; level 1 if active inputs are exactly {FGFR3, EGFR, AKT, MSK, DNA_damage, ERK}; level 1 if active inputs are exactly {FGFR3, FRS2, EGFR, MSK, DNA_damage, ERK}; level 1 if active inputs are exactly {FGFR3, FRS2, EGFR, AKT, MSK, DNA_damage, ERK}; level 1 if active inputs are exactly {MSK, DNA_damage, p53, ERK}; level 1 if active inputs are exactly {AKT, MSK, DNA_damage, p53, ERK}; level 1 if active inputs are exactly {EGFR, MSK, DNA_damage, p53, ERK}; level 1 if active inputs are exactly {EGFR, AKT, MSK, DNA_damage, p53, ERK}; level 1 if active inputs are exactly {FRS2, MSK, DNA_damage, p53, ERK}; level 1 if active inputs are exactly {FRS2, AKT, MSK, DNA_damage, p53, ERK}; level 1 if active inputs are exactly {FRS2, EGFR, MSK, DNA_damage, p53, ERK}; level 1 if active inputs are exactly {FRS2, EGFR, AKT, MSK, DNA_damage, p53, ERK}; level 1 if active inputs are exactly {FGFR3, MSK, DNA_damage, p53, ERK}; level 1 if active inputs are exactly {FGFR3, AKT, MSK, DNA_damage, p53, ERK}; level 1 if active inputs are exactly {FGFR3, EGFR, MSK, DNA_damage, p53, ERK}; level 1 if active inputs are exactly {FGFR3, EGFR, AKT, MSK, DNA_damage, p53, ERK}; level 1 if active inputs are exactly {FGFR3, FRS2, MSK, DNA_damage, p53, ERK}; level 1 if active inputs are exactly {FGFR3, FRS2, AKT, MSK, DNA_damage, p53, ERK}; level 1 if active inputs are exactly {FGFR3, FRS2, EGFR, MSK, DNA_damage, p53, ERK}; level 1 if active inputs are exactly {FGFR3, FRS2, EGFR, AKT, MSK, DNA_damage, p53, ERK}; level 1 if active inputs are exactly {MSK, TGFBR_stimulus}; level 1 if active inputs are exactly {MSK, ERK, TGFBR_stimulus}; level 1 if active inputs are exactly {MSK, p53, TGFBR_stimulus}; level 1 if active inputs are exactly {MSK, p53, ERK, TGFBR_stimulus}; level 1 if active inputs are exactly {MSK, DNA_damage, TGFBR_stimulus}; level 1 if active inputs are exactly {MSK, DNA_damage, ERK, TGFBR_stimulus}; level 1 if active inputs are exactly {MSK, DNA_damage, p53, TGFBR_stimulus}; level 1 if active inputs are exactly {MSK, DNA_damage, p53, ERK, TGFBR_stimulus}; level 1 if active inputs are exactly {AKT, MSK, TGFBR_stimulus}; level 1 if active inputs are exactly {AKT, MSK, ERK, TGFBR_stimulus}; level 1 if active inputs are exactly {AKT, MSK, p53, TGFBR_stimulus}; level 1 if active inputs are exactly {AKT, MSK, p53, ERK, TGFBR_stimulus}; level 1 if active inputs are exactly {AKT, MSK, DNA_damage, TGFBR_stimulus}; level 1 if active inputs are exactly {AKT, MSK, DNA_damage, ERK, TGFBR_stimulus}; level 1 if active inputs are exactly {AKT, MSK, DNA_damage, p53, TGFBR_stimulus}; level 1 if active inputs are exactly {AKT, MSK, DNA_damage, p53, ERK, TGFBR_stimulus}; level 1 if active inputs are exactly {EGFR, MSK, TGFBR_stimulus}; level 1 if active inputs are exactly {EGFR, MSK, ERK, TGFBR_stimulus}; level 1 if active inputs are exactly {EGFR, MSK, p53, TGFBR_stimulus}; level 1 if active inputs are exactly {EGFR, MSK, p53, ERK, TGFBR_stimulus}; level 1 if active inputs are exactly {EGFR, MSK, DNA_damage, TGFBR_stimulus}; level 1 if active inputs are exactly {EGFR, MSK, DNA_damage, ERK, TGFBR_stimulus}; level 1 if active inputs are exactly {EGFR, MSK, DNA_damage, p53, TGFBR_stimulus}; level 1 if active inputs are exactly {EGFR, MSK, DNA_damage, p53, ERK, TGFBR_stimulus}; level 1 if active inputs are exactly {EGFR, AKT, MSK, TGFBR_stimulus}; level 1 if active inputs are exactly {EGFR, AKT, MSK, ERK, TGFBR_stimulus}; level 1 if active inputs are exactly {EGFR, AKT, MSK, p53, TGFBR_stimulus}; level 1 if active inputs are exactly {EGFR, AKT, MSK, p53, ERK, TGFBR_stimulus}; level 1 if active inputs are exactly {EGFR, AKT, MSK, DNA_damage, TGFBR_stimulus}; level 1 if active inputs are exactly {EGFR, AKT, MSK, DNA_damage, ERK, TGFBR_stimulus}; level 1 if active inputs are exactly {EGFR, AKT, MSK, DNA_damage, p53, TGFBR_stimulus}; level 1 if active inputs are exactly {EGFR, AKT, MSK, DNA_damage, p53, ERK, TGFBR_stimulus}; level 1 if active inputs are exactly {FRS2, MSK, TGFBR_stimulus}; level 1 if active inputs are exactly {FRS2, MSK, ERK, TGFBR_stimulus}; level 1 if active inputs are exactly {FRS2, MSK, p53, TGFBR_stimulus}; level 1 if active inputs are exactly {FRS2, MSK, p53, ERK, TGFBR_stimulus}; level 1 if active inputs are exactly {FRS2, MSK, DNA_damage, TGFBR_stimulus}; level 1 if active inputs are exactly {FRS2, MSK, DNA_damage, ERK, TGFBR_stimulus}; level 1 if active inputs are exactly {FRS2, MSK, DNA_damage, p53, TGFBR_stimulus}; level 1 if active inputs are exactly {FRS2, MSK, DNA_damage, p53, ERK, TGFBR_stimulus}; level 1 if active inputs are exactly {FRS2, AKT, MSK, TGFBR_stimulus}; level 1 if active inputs are exactly {FRS2, AKT, MSK, ERK, TGFBR_stimulus}; level 1 if active inputs are exactly {FRS2, AKT, MSK, p53, TGFBR_stimulus}; level 1 if active inputs are exactly {FRS2, AKT, MSK, p53, ERK, TGFBR_stimulus}; level 1 if active inputs are exactly {FRS2, AKT, MSK, DNA_damage, TGFBR_stimulus}; level 1 if active inputs are exactly {FRS2, AKT, MSK, DNA_damage, ERK, TGFBR_stimulus}; level 1 if active inputs are exactly {FRS2, AKT, MSK, DNA_damage, p53, TGFBR_stimulus}; level 1 if active inputs are exactly {FRS2, AKT, MSK, DNA_damage, p53, ERK, TGFBR_stimulus}; level 1 if active inputs are exactly {FRS2, EGFR, MSK, TGFBR_stimulus}; level 1 if active inputs are exactly {FRS2, EGFR, MSK, ERK, TGFBR_stimulus}; level 1 if active inputs are exactly {FRS2, EGFR, MSK, p53, TGFBR_stimulus}; level 1 if active inputs are exactly {FRS2, EGFR, MSK, p53, ERK, TGFBR_stimulus}; level 1 if active inputs are exactly {FRS2, EGFR, MSK, DNA_damage, TGFBR_stimulus}; level 1 if active inputs are exactly {FRS2, EGFR, MSK, DNA_damage, ERK, TGFBR_stimulus}; level 1 if active inputs are exactly {FRS2, EGFR, MSK, DNA_damage, p53, TGFBR_stimulus}; level 1 if active inputs are exactly {FRS2, EGFR, MSK, DNA_damage, p53, ERK, TGFBR_stimulus}; level 1 if active inputs are exactly {FRS2, EGFR, AKT, MSK, TGFBR_stimulus}; level 1 if active inputs are exactly {FRS2, EGFR, AKT, MSK, ERK, TGFBR_stimulus}; level 1 if active inputs are exactly {FRS2, EGFR, AKT, MSK, p53, TGFBR_stimulus}; level 1 if active inputs are exactly {FRS2, EGFR, AKT, MSK, p53, ERK, TGFBR_stimulus}; level 1 if active inputs are exactly {FRS2, EGFR, AKT, MSK, DNA_damage, TGFBR_stimulus}; level 1 if active inputs are exactly {FRS2, EGFR, AKT, MSK, DNA_damage, ERK, TGFBR_stimulus}; level 1 if active inputs are exactly {FRS2, EGFR, AKT, MSK, DNA_damage, p53, TGFBR_stimulus}; level 1 if active inputs are exactly {FRS2, EGFR, AKT, MSK, DNA_damage, p53, ERK, TGFBR_stimulus}; level 1 if active inputs are exactly {FGFR3, MSK, TGFBR_stimulus}; level 1 if active inputs are exactly {FGFR3, MSK, ERK, TGFBR_stimulus}; level 1 if active inputs are exactly {FGFR3, MSK, p53, TGFBR_stimulus}; level 1 if active inputs are exactly {FGFR3, MSK, p53, ERK, TGFBR_stimulus}; level 1 if active inputs are exactly {FGFR3, MSK, DNA_damage, TGFBR_stimulus}; level 1 if active inputs are exactly {FGFR3, MSK, DNA_damage, ERK, TGFBR_stimulus}; level 1 if active inputs are exactly {FGFR3, MSK, DNA_damage, p53, TGFBR_stimulus}; level 1 if active inputs are exactly {FGFR3, MSK, DNA_damage, p53, ERK, TGFBR_stimulus}; level 1 if active inputs are exactly {FGFR3, AKT, MSK, TGFBR_stimulus}; level 1 if active inputs are exactly {FGFR3, AKT, MSK, ERK, TGFBR_stimulus}; level 1 if active inputs are exactly {FGFR3, AKT, MSK, p53, TGFBR_stimulus}; level 1 if active inputs are exactly {FGFR3, AKT, MSK, p53, ERK, TGFBR_stimulus}; level 1 if active inputs are exactly {FGFR3, AKT, MSK, DNA_damage, TGFBR_stimulus}; level 1 if active inputs are exactly {FGFR3, AKT, MSK, DNA_damage, ERK, TGFBR_stimulus}; level 1 if active inputs are exactly {FGFR3, AKT, MSK, DNA_damage, p53, TGFBR_stimulus}; level 1 if active inputs are exactly {FGFR3, AKT, MSK, DNA_damage, p53, ERK, TGFBR_stimulus}; level 1 if active inputs are exactly {FGFR3, EGFR, MSK, TGFBR_stimulus}; level 1 if active inputs are exactly {FGFR3, EGFR, MSK, ERK, TGFBR_stimulus}; level 1 if active inputs are exactly {FGFR3, EGFR, MSK, p53, TGFBR_stimulus}; level 1 if active inputs are exactly {FGFR3, EGFR, MSK, p53, ERK, TGFBR_stimulus}; level 1 if active inputs are exactly {FGFR3, EGFR, MSK, DNA_damage, TGFBR_stimulus}; level 1 if active inputs are exactly {FGFR3, EGFR, MSK, DNA_damage, ERK, TGFBR_stimulus}; level 1 if active inputs are exactly {FGFR3, EGFR, MSK, DNA_damage, p53, TGFBR_stimulus}; level 1 if active inputs are exactly {FGFR3, EGFR, MSK, DNA_damage, p53, ERK, TGFBR_stimulus}; level 1 if active inputs are exactly {FGFR3, EGFR, AKT, MSK, TGFBR_stimulus}; level 1 if active inputs are exactly {FGFR3, EGFR, AKT, MSK, ERK, TGFBR_stimulus}; level 1 if active inputs are exactly {FGFR3, EGFR, AKT, MSK, p53, TGFBR_stimulus}; level 1 if active inputs are exactly {FGFR3, EGFR, AKT, MSK, p53, ERK, TGFBR_stimulus}; level 1 if active inputs are exactly {FGFR3, EGFR, AKT, MSK, DNA_damage, TGFBR_stimulus}; level 1 if active inputs are exactly {FGFR3, EGFR, AKT, MSK, DNA_damage, ERK, TGFBR_stimulus}; level 1 if active inputs are exactly {FGFR3, EGFR, AKT, MSK, DNA_damage, p53, TGFBR_stimulus}; level 1 if active inputs are exactly {FGFR3, EGFR, AKT, MSK, DNA_damage, p53, ERK, TGFBR_stimulus}; level 1 if active inputs are exactly {FGFR3, FRS2, MSK, TGFBR_stimulus}; level 1 if active inputs are exactly {FGFR3, FRS2, MSK, ERK, TGFBR_stimulus}; level 1 if active inputs are exactly {FGFR3, FRS2, MSK, p53, TGFBR_stimulus}; level 1 if active inputs are exactly {FGFR3, FRS2, MSK, p53, ERK, TGFBR_stimulus}; level 1 if active inputs are exactly {FGFR3, FRS2, MSK, DNA_damage, TGFBR_stimulus}; level 1 if active inputs are exactly {FGFR3, FRS2, MSK, DNA_damage, ERK, TGFBR_stimulus}; level 1 if active inputs are exactly {FGFR3, FRS2, MSK, DNA_damage, p53, TGFBR_stimulus}; level 1 if active inputs are exactly {FGFR3, FRS2, MSK, DNA_damage, p53, ERK, TGFBR_stimulus}; level 1 if active inputs are exactly {FGFR3, FRS2, AKT, MSK, TGFBR_stimulus}; level 1 if active inputs are exactly {FGFR3, FRS2, AKT, MSK, ERK, TGFBR_stimulus}; level 1 if active inputs are exactly {FGFR3, FRS2, AKT, MSK, p53, TGFBR_stimulus}; level 1 if active inputs are exactly {FGFR3, FRS2, AKT, MSK, p53, ERK, TGFBR_stimulus}; level 1 if active inputs are exactly {FGFR3, FRS2, AKT, MSK, DNA_damage, TGFBR_stimulus}; level 1 if active inputs are exactly {FGFR3, FRS2, AKT, MSK, DNA_damage, ERK, TGFBR_stimulus}; level 1 if active inputs are exactly {FGFR3, FRS2, AKT, MSK, DNA_damage, p53, TGFBR_stimulus}; level 1 if active inputs are exactly {FGFR3, FRS2, AKT, MSK, DNA_damage, p53, ERK, TGFBR_stimulus}; level 1 if active inputs are exactly {FGFR3, FRS2, EGFR, MSK, TGFBR_stimulus}; level 1 if active inputs are exactly {FGFR3, FRS2, EGFR, MSK, ERK, TGFBR_stimulus}; level 1 if active inputs are exactly {FGFR3, FRS2, EGFR, MSK, p53, TGFBR_stimulus}; level 1 if active inputs are exactly {FGFR3, FRS2, EGFR, MSK, p53, ERK, TGFBR_stimulus}; level 1 if active inputs are exactly {FGFR3, FRS2, EGFR, MSK, DNA_damage, TGFBR_stimulus}; level 1 if active inputs are exactly {FGFR3, FRS2, EGFR, MSK, DNA_damage, ERK, TGFBR_stimulus}; level 1 if active inputs are exactly {FGFR3, FRS2, EGFR, MSK, DNA_damage, p53, TGFBR_stimulus}; level 1 if active inputs are exactly {FGFR3, FRS2, EGFR, MSK, DNA_damage, p53, ERK, TGFBR_stimulus}; level 1 if active inputs are exactly {FGFR3, FRS2, EGFR, AKT, MSK, TGFBR_stimulus}; level 1 if active inputs are exactly {FGFR3, FRS2, EGFR, AKT, MSK, ERK, TGFBR_stimulus}; level 1 if active inputs are exactly {FGFR3, FRS2, EGFR, AKT, MSK, p53, TGFBR_stimulus}; level 1 if active inputs are exactly {FGFR3, FRS2, EGFR, AKT, MSK, p53, ERK, TGFBR_stimulus}; level 1 if active inputs are exactly {FGFR3, FRS2, EGFR, AKT, MSK, DNA_damage, TGFBR_stimulus}; level 1 if active inputs are exactly {FGFR3, FRS2, EGFR, AKT, MSK, DNA_damage, ERK, TGFBR_stimulus}; level 1 if active inputs are exactly {FGFR3, FRS2, EGFR, AKT, MSK, DNA_damage, p53, TGFBR_stimulus}; level 1 if active inputs are exactly {FGFR3, FRS2, EGFR, AKT, MSK, DNA_damage, p53, ERK, TGFBR_stimulus}; otherwise 0
   inputs: AKT (regulates), EGFR (regulates), p53 (regulates), FGFR3 (regulates), MSK (regulates), FRS2 (regulates), ERK (regulates), DNA_damage (regulates), TGFBR_stimulus (regulates)
- Apoptosis: level 1 if active inputs are exactly {p53}; level 1 if active inputs are exactly {p53, FRS2}; level 1 if active inputs are exactly {p53, FRS2, MSK}; level 1 if active inputs are exactly {p53, FGFR3}; level 1 if active inputs are exactly {p53, FGFR3, MSK}; level 1 if active inputs are exactly {p53, FGFR3, FRS2}; level 1 if active inputs are exactly {p53, FGFR3, FRS2, MSK}; level 1 if active inputs are exactly {p53, EGFR}; level 1 if active inputs are exactly {p53, EGFR, MSK}; level 1 if active inputs are exactly {p53, FRS2, EGFR}; level 1 if active inputs are exactly {p53, FRS2, EGFR, MSK}; level 1 if active inputs are exactly {p53, FGFR3, EGFR}; level 1 if active inputs are exactly {p53, FGFR3, EGFR, MSK}; level 1 if active inputs are exactly {p53, FGFR3, FRS2, EGFR}; level 1 if active inputs are exactly {p53, FGFR3, FRS2, EGFR, MSK}; level 1 if active inputs are exactly {p53, DNA_damage}; level 1 if active inputs are exactly {p53, MSK, DNA_damage}; level 1 if active inputs are exactly {p53, EGFR, DNA_damage}; level 1 if active inputs are exactly {p53, EGFR, MSK, DNA_damage}; level 1 if active inputs are exactly {p53, FRS2, DNA_damage}; level 1 if active inputs are exactly {p53, FRS2, MSK, DNA_damage}; level 1 if active inputs are exactly {p53, FRS2, EGFR, DNA_damage}; level 1 if active inputs are exactly {p53, FRS2, EGFR, MSK, DNA_damage}; level 1 if active inputs are exactly {p53, FGFR3, DNA_damage}; level 1 if active inputs are exactly {p53, FGFR3, MSK, DNA_damage}; level 1 if active inputs are exactly {p53, FGFR3, EGFR, DNA_damage}; level 1 if active inputs are exactly {p53, FGFR3, EGFR, MSK, DNA_damage}; level 1 if active inputs are exactly {p53, FGFR3, FRS2, DNA_damage}; level 1 if active inputs are exactly {p53, FGFR3, FRS2, MSK, DNA_damage}; level 1 if active inputs are exactly {p53, FGFR3, FRS2, EGFR, DNA_damage}; level 1 if active inputs are exactly {p53, FGFR3, FRS2, EGFR, MSK, DNA_damage}; level 1 if active inputs are exactly {p53, TGFBR_stimulus}; level 1 if active inputs are exactly {p53, DNA_damage, TGFBR_stimulus}; level 1 if active inputs are exactly {p53, MSK, TGFBR_stimulus}; level 1 if active inputs are exactly {p53, MSK, DNA_damage, TGFBR_stimulus}; level 1 if active inputs are exactly {p53, EGFR, TGFBR_stimulus}; level 1 if active inputs are exactly {p53, EGFR, DNA_damage, TGFBR_stimulus}; level 1 if active inputs are exactly {p53, EGFR, MSK, TGFBR_stimulus}; level 1 if active inputs are exactly {p53, EGFR, MSK, DNA_damage, TGFBR_stimulus}; level 1 if active inputs are exactly {p53, FRS2, TGFBR_stimulus}; level 1 if active inputs are exactly {p53, FRS2, DNA_damage, TGFBR_stimulus}; level 1 if active inputs are exactly {p53, FRS2, MSK, TGFBR_stimulus}; level 1 if active inputs are exactly {p53, FRS2, MSK, DNA_damage, TGFBR_stimulus}; level 1 if active inputs are exactly {p53, FRS2, EGFR, TGFBR_stimulus}; level 1 if active inputs are exactly {p53, FRS2, EGFR, DNA_damage, TGFBR_stimulus}; level 1 if active inputs are exactly {p53, FRS2, EGFR, MSK, TGFBR_stimulus}; level 1 if active inputs are exactly {p53, FRS2, EGFR, MSK, DNA_damage, TGFBR_stimulus}; level 1 if active inputs are exactly {p53, FGFR3, TGFBR_stimulus}; level 1 if active inputs are exactly {p53, FGFR3, DNA_damage, TGFBR_stimulus}; level 1 if active inputs are exactly {p53, FGFR3, MSK, TGFBR_stimulus}; level 1 if active inputs are exactly {p53, FGFR3, MSK, DNA_damage, TGFBR_stimulus}; level 1 if active inputs are exactly {p53, FGFR3, EGFR, TGFBR_stimulus}; level 1 if active inputs are exactly {p53, FGFR3, EGFR, DNA_damage, TGFBR_stimulus}; level 1 if active inputs are exactly {p53, FGFR3, EGFR, MSK, TGFBR_stimulus}; level 1 if active inputs are exactly {p53, FGFR3, EGFR, MSK, DNA_damage, TGFBR_stimulus}; level 1 if active inputs are exactly {p53, FGFR3, FRS2, TGFBR_stimulus}; level 1 if active inputs are exactly {p53, FGFR3, FRS2, DNA_damage, TGFBR_stimulus}; level 1 if active inputs are exactly {p53, FGFR3, FRS2, MSK, TGFBR_stimulus}; level 1 if active inputs are exactly {p53, FGFR3, FRS2, MSK, DNA_damage, TGFBR_stimulus}; level 1 if active inputs are exactly {p53, FGFR3, FRS2, EGFR, TGFBR_stimulus}; level 1 if active inputs are exactly {p53, FGFR3, FRS2, EGFR, DNA_damage, TGFBR_stimulus}; level 1 if active inputs are exactly {p53, FGFR3, FRS2, EGFR, MSK, TGFBR_stimulus}; level 1 if active inputs are exactly {p53, FGFR3, FRS2, EGFR, MSK, DNA_damage, TGFBR_stimulus}; otherwise 0
   inputs: AKT (regulates), EGFR (regulates), p53 (regulates), FGFR3 (regulates), MSK (regulates), FRS2 (regulates), ERK (regulates), DNA_damage (regulates), TGFBR_stimulus (regulates)